# (Gal)3 (GlcNAc)5 (Man)3 (Neu5Ac)1
KEGG glycan G04040

Properties
* Mass: 2298.1
* Composition: (Gal)3 (GlcNAc)5 (Man)3 (Neu5Ac)1

Cross-references
* CCSD
* GlyTouCan: G24766QM
* JCGGDB: JCGG-STR010655
